Alkbh2 (MGI:MGI:2141032)
GO-CAM causal activity model. Organism: Mus musculus.

Annotated activities:
- Alkbh2 has 2-oxoglutarate-dependent dioxygenase activity [direct assay: PMID 16174769]
- Alkbh2 has cytosine C-5 DNA demethylase activity [direct assay: PMID 16174769]
- Alkbh2 has not endonuclease activity [direct assay: PMID 16174769]
- Alkbh2 has not exonuclease activity [direct assay: PMID 16174769]